Left side:
- dopamine [dopaminium(1+)]: CHEBI:59905; formula C8H12NO2, charge 1; SMILES [NH3+]CCc1ccc(O)c(O)c1
- 3'-phosphoadenylyl sulfate [3'-phosphonato-5'-adenylyl sulfate(4−)]: CHEBI:58339; formula C10H11N5O13P2S, charge -4; SMILES Nc1ncnc2c1ncn2[C@@H]1O[C@H](COP(=O)([O-])OS(=O)(=O)[O-])[C@@H](OP(=O)([O-])[O-])[C@H]1O
Right side:
- dopamine 3-O-sulfate [dopamine 3-O-sulfate zwitterion]: CHEBI:133524; formula C8H11NO5S, charge 0; SMILES [NH3+]CCc1ccc(O)c(OS(=O)(=O)[O-])c1
- adenosine 3',5'-bisphosphate [adenosine 3',5'-bismonophosphate(4−)]: CHEBI:58343; formula C10H11N5O10P2, charge -4; SMILES Nc1ncnc2c1ncn2[C@@H]1O[C@H](COP(=O)([O-])[O-])[C@@H](OP(=O)([O-])[O-])[C@H]1O
- H(+) [hydron]: CHEBI:15378; formula H, charge 1; SMILES [H+]
Reaction SMILES (left to right): [NH3+]CCC1=CC=C(O)C(O)=C1.NC1=NC=NC2=C1N=CN2[C@@H]1O[C@H](COP(=O)([O-])OS(=O)(=O)[O-])[C@@H](OP(=O)([O-])[O-])[C@H]1O>>[NH3+]CCC1=CC(OS(=O)(=O)[O-])=C(O)C=C1.NC1=NC=NC2=C1N=CN2[C@@H]1O[C@H](COP(=O)([O-])[O-])[C@@H](OP(=O)([O-])[O-])[C@H]1O.[H+]
Status: approved, chemically balanced.

Enzymes curated in Swiss-Prot (13 proteins, 7 organisms):
- Homo sapiens (Human): SULT1B1, Sulfotransferase 1B1 (O43704; physiological direction left-to-right; experimental; PMID:9443824); SULT1A3, Sulfotransferase 1A3 (P0DMM9; physiological direction left-to-right; experimental; PMID:14622112, PMID:15358107, PMID:29524394, PMID:8093002); SULT1A4, Sulfotransferase 1A4 (P0DMN0; physiological direction left-to-right; experimental; PMID:15358107, PMID:29524394); SULT1A1, Sulfotransferase 1A1 (P50225; physiological direction left-to-right; experimental; PMID:8093002)
- Mus musculus (Mouse): Sult1a1, Sulfotransferase 1A1 (P52840; physiological direction left-to-right; by similarity); Sult1b1, Sulfotransferase 1B1 (Q9QWG7; physiological direction left-to-right; experimental; PMID:9644246)
- Bos taurus (Bovine): SULT1A1, Sulfotransferase 1A1 (P50227; physiological direction left-to-right; by similarity); SULT1B1, Sulfotransferase 1B1 (Q3T0Y3; physiological direction left-to-right; by similarity)
- Canis lupus familiaris (Dog) (Canis familiaris): SULT1A1, Sulfotransferase 1A1 (Q29476; physiological direction left-to-right; by similarity)
- Gallus gallus (Chicken): SULT1B1, Sulfotransferase 1B1 (Q8JG30; physiological direction left-to-right; by similarity)
- Macaca fascicularis (Crab-eating macaque) (Cynomolgus monkey): SULT1A1, Sulfotransferase 1A1 (P52846; physiological direction left-to-right; by similarity)
- Rattus norvegicus (Rat): Sult1a1, Sulfotransferase 1A1 (P17988; physiological direction left-to-right; by similarity); Sult1b1, Sulfotransferase 1B1 (P52847; physiological direction left-to-right; by similarity)

Literature: PMID:9443824

These participants make up RHEA:67880: dopamine + 3'-phosphoadenylyl sulfate = dopamine 3-O-sulfate + adenosine 3',5'-bisphosphate + H(+)
Cross-references: Reactome R-HSA-159358.4; MetaCyc RXN6666-9
